Category: SEMA6
Organism: Homo sapiens
Source: CellChatDB, pathway

Members (6):
- PLXNA1, PLXNA2, PLXNA4, SEMA6A, SEMA6B, SEMA6D